SynGO synapse annotation of Npy5r
Organism: Mus musculus
Type: Gene Ontology causal activity model
Rationale: Figure 4B: Application of NPY5R antagonist L-152,804, prevented NPY induced increase in the frequency of mIPSCs. Figure 4C-E: Application of another NPY5R antagonist CGP 71683 had a similar effect on the NPY induced increase in the frequency of mIPSCs. Neither L-152,804 nor CGP 71683 applied alone altered mIPSC frequency or amplitude. DMSO at the concentration used to dissolve the antagonists also did not alter the NPY-induced I-LTP. Figure 5A and C: Coapplication of NPY1R and NPY2R antagonists BIBP3236 (BIBP) and BIIE-0246 (BIIE) did not prevent NPY-induced increase in GABA release characterising the specific role of NPY5R in the process. Figure 5D-F: Application of NPY5R agonist induced a sustained increase in mIPSC frequency that mimicked the NPY-induced increase in spontaneous GABA release. 11/01/2021 Dnyanada: The paper demonstrates the involvement of neuropeptide receptor NPY5R in the long-lasting increase in spontaneous GABA release.. Experimental description: Cerebella of 1-wk-old C57BL/6J mice were dissociated as described previously (Fiszman et al. 2005). Whole-cell patch-clamp recordings were made at 22°C from cultured granule cells in an extracellular solution (in mM: 145 NaCl, 3 KCl, 1 MgCl2, 2 CaCl2, 25 glucose, and 10 HEPES, pH 7.3). Granule cells were identified by their morphological characteristics and lack of spontaneous action potentials in cell-attached mode.
Gene products: Npy5r

Annotated activities:
1. activity of Npy5r [cell-based assay, patch-clamp recording, pharmacological assay: PMID 22190627]
   part of: synaptic signaling via neuropeptide (occurs in GABA-ergic synapse (part of cerebellum)) [PMID 22190627]